Perivascular fat imaging by computed tomography (CT): a virtual guide
Perivascular fat imaging by computed tomography (CT): a virtual guide. Christos P. Kotanidis, et al. Br J Pharmacol. 2021 Nov;178(21):4270-4290. PMC8856184, F3

WNT5A is released from perivascular adipose tissue (PVAT) and binds to frizzled receptors on the arterial wall, activating the noncanonical wingless‐related integration site (WNT) signalling pathway. This leads to a USP17/RAC1‐mediated increase in NADPH oxidase activity and superoxide generation and induces endothelial dysfunction via endothelial NOS (eNOS) uncoupling
